RPA4: pathway-derived functional interactions
Reactome functional interaction network. Organism: Homo sapiens.

- RPA4 acts on [activation] POLA1, POLA2, POLE, POLE2, POLE3, POLE4, PRIM1, PRIM2.
- RPA4 is functionally linked, without direction, to [same complex, shared input] CDC45, CDC6, CDC7, CDK2, DBF4, MCM10, MCM2, MCM3, MCM4, MCM5, MCM6, MCM7, MCM8, ORC1, ORC2, ORC3, ORC4, ORC5, ORC6.
- RPA4 is functionally linked, without direction, to [same complex] RPA1, RPA2, RPA3.